Organism: Homo sapiens
Source: HGNC, mainclass

Members (5):
1. GIN1, KRBA2, NYNRIN, SCAND3, ZBTB11

Category: Integrase like retrotransposon derived